Receptor: Q673W2
Organism: Mus musculus

Ligands in cell-cell communication lists:
- A7VMS6: listed by OmniPath ligrecextra; stimulation; PMID 11163076, 11323700, 12794140, 12454284, 19858347, 23440420, 10429675, 17407096, 9686591, 32404419, 11009104, 22020283, 8617928, 8760804, 9768753, 10820396, 24018270, 15607823, 15719024, 8046332, 33441440, 31519864, 17182537, 25480565, 27045007, 23857132, 9378975, 28484462, 24563253, 12853576, 11955593, 27649529, 32196115, 25740999, 16189514, 16141329, 31210416, 28546555, 22772445, 18624290, 21746965, 25033772, 28218747, 15580655, 23804219, 21115737
- B2m (Beta-2-microglobulin): listed by OmniPath ligrecextra; PMID 32404419, 27045007, 28218747, 33441440, 24563253, 22020283, 32196115
- H2-D1 (H-2 class I histocompatibility antigen, D-B alpha chain): listed by OmniPath ligrecextra; stimulation; PMID 11163076, 11323700, 12794140, 12454284, 19858347, 23440420, 10429675, 17407096, 9686591, 32404419, 11009104, 22020283, 8617928, 8760804, 9768753, 10820396, 24018270, 15607823, 15719024, 8046332, 33441440, 31519864, 17182537, 25480565, 27045007, 23857132, 9378975, 28484462, 24563253, 12853576, 11955593, 27649529, 32196115, 25740999, 16189514, 16141329, 31210416, 28546555, 22772445, 18624290, 21746965, 25033772, 28218747, 15580655, 23804219, 21115737
- H2-Q10 (H-2 class I histocompatibility antigen, Q10 alpha chain): listed by OmniPath ligrecextra; stimulation; PMID 11163076, 11323700, 12794140, 12454284, 19858347, 23440420, 10429675, 17407096, 9686591, 32404419, 11009104, 22020283, 8617928, 8760804, 9768753, 10820396, 24018270, 15607823, 15719024, 8046332, 33441440, 31519864, 17182537, 25480565, 27045007, 23857132, 9378975, 28484462, 24563253, 12853576, 11955593, 27649529, 32196115, 25740999, 16189514, 16141329, 31210416, 28546555, 22772445, 18624290, 21746965, 25033772, 28218747, 15580655, 23804219, 21115737
- H2-Q7 (H-2 class I histocompatibility antigen, Q7 alpha chain): listed by OmniPath ligrecextra; stimulation; PMID 11163076, 11323700, 12794140, 12454284, 19858347, 23440420, 10429675, 17407096, 9686591, 32404419, 11009104, 22020283, 8617928, 8760804, 9768753, 10820396, 24018270, 15607823, 15719024, 8046332, 33441440, 31519864, 17182537, 25480565, 27045007, 23857132, 9378975, 28484462, 24563253, 12853576, 11955593, 27649529, 32196115, 25740999, 16189514, 16141329, 31210416, 28546555, 22772445, 18624290, 21746965, 25033772, 28218747, 15580655, 23804219, 21115737
- H2-T23 (H-2 class I histocompatibility antigen, D-37 alpha chain): listed by OmniPath ligrecextra; stimulation; PMID 32196115
- O19441: listed by OmniPath ligrecextra; stimulation; PMID 27455421, 24018270, 28484462, 27649529
- Q31093: listed by OmniPath ligrecextra; stimulation; PMID 27455421, 24018270, 28484462, 27649529
- Q4KN81: listed by OmniPath ligrecextra; stimulation; PMID 27455421, 24018270, 28484462, 27649529